Left side:
- citrate [citrate(3−)] (inside): CHEBI:16947; formula C6H5O7, charge -3; SMILES O=C([O-])CC(O)(CC(=O)[O-])C(=O)[O-]
- H(+) [hydron] (inside): CHEBI:15378; formula H, charge 1; SMILES [H+]
Right side:
- citrate [citrate(3−)] (outside): CHEBI:16947; formula C6H5O7, charge -3; SMILES O=C([O-])CC(O)(CC(=O)[O-])C(=O)[O-]
- H(+) [hydron] (outside): CHEBI:15378; formula H, charge 1; SMILES [H+]
Reaction SMILES (left to right): O=C([O-])CC(O)(CC(=O)[O-])C(=O)[O-].[H+]>>O=C([O-])CC(O)(CC(=O)[O-])C(=O)[O-].[H+]
Status: approved, transport across a membrane, chemically balanced.

Enzymes curated in Swiss-Prot (7 proteins, 5 organisms):
- Aspergillus niger (strain ATCC 1015 / CBS 113.46 / FGSC A1144 / LSHB Ac4 / NCTC 3858a / NRRL 328 / USDA 3528.7): ctpA, Mitochondrial citrate transporter A (G3YC86; experimental; PMID:36177470); ctpB, Mitochondrial citrate transporter B (G3YD89; experimental; PMID:36177470); ctpD, Mitochondrial citrate transporter D (G3YFS7; experimental; PMID:36177470)
- Lactococcus lactis subsp. lactis (Streptococcus lactis): citP, Citrate transporter CitP (P21608; physiological direction right-to-left; experimental; PMID:22563050, PMID:2120190)
- Leuconostoc mesenteroides subsp. mesenteroides: citP, Citrate transporter CitP (Q48769; physiological direction right-to-left; experimental; PMID:7592702)
- Escherichia coli: citA, Citrate-proton symporter (P07661; curator inference; PMID:2999087, PMID:2999088)
- Salmonella typhimurium (strain LT2 / SGSC1412 / ATCC 700720): tcuC, Tricarballylate:H(+) symporter (P0A2G3; curator inference; PMID:1718953, PMID:8806660)

These participants make up RHEA:32123: citrate(in) + H(+)(in) = citrate(out) + H(+)(out)
Gene Ontology function: GO:0015531 citrate:proton symporter activity
